# Probable 2-methylcitrate dehydratase (PDH1, YPR002W, UniProt Q12428)

Organism: Saccharomyces cerevisiae S288C
EC: 4.2.1.79
General function: Involved in 2-methylcitrate dehydratase activity
Specific function: Catalyzes the dehydration of 2-methylcitrate to 2- methyl-cis-aconitate

## Pathways
Propanoate metabolism (ec00640)

## Metabolites
cis-2-Methylaconitate; (2S,3R)-3-hydroxybutane-1,2,3-tricarboxylic acid; (2S,3S)-2-Methylcitric acid

## Gene Ontology
Function: carbon-oxygen lyase activity; hydro-lyase activity; 2 iron, 2 sulfur cluster binding; 2-methylcitrate dehydratase activity; catalytic activity; lyase activity; binding; metal cluster binding; iron-sulfur cluster binding
Process: organic acid metabolic process; oxoacid metabolic process; carboxylic acid metabolic process; monocarboxylic acid metabolic process; propionate metabolic process; metabolic process; propionate catabolic process; propionate catabolic process, 2-methylcitrate cycle; cellular metabolic process

## References
PMID 9169875, PMID 14562106